toluene degradation I (aerobic) (via o-cresol)

Organisms with evidence: Burkholderia cepacia, Ralstonia pickettii, Pseudomonas putida F1, Pseudomonas putida, Escherichia coli str. K-12 substr. MG1655, Comamonas testosteroni CNB-1, Bordetella sp. 10d, Pseudomonas sp. CF600, Clostridium acetobutylicum ATCC 824, Salmonella enterica subsp. enterica serovar Typhimurium str. LT2, Chlamydomonas reinhardtii, Bilophila wadsworthia
Source: MetaCyc
The source copy stores no step order; order and directions below are inferred from shared metabolites.

Steps:
1. H+ + toluene + oxygen + NADH => 2-methylphenol + H2O + NAD+ (EC 1.14.13.243; TOLUENE-2-MONOOXYGENASE-RXN)
   enzyme: toluene ortho-monooxygenase [Burkholderia cepacia], encoded by tomA4 (Q9ANX1) + tomA1 (Q9ANX4) + tomA3 (Q8VSV8) + tomA5 (Q9ANX0) + tomA2 (Q9ANX3); cofactors: FAD
2. H+ + 2-methylphenol + NADH + oxygen => 3-methylcatechol + NAD+ + H2O (EC 1.14.13.243; O-CRESOL-METHYLCATECHOL-RXN)
   enzyme: 2-methylphenol 6-monooxygenase [Burkholderia cepacia], encoded by tomA4 (Q9ANX1) + tomA1 (Q9ANX4) + tomA3 (Q8VSV8) + tomA5 (Q9ANX0) + tomA2 (Q9ANX3); cofactors: a [2Fe-2S] iron-sulfur cluster, FAD
3. 3-methylcatechol + oxygen => (2Z,4E)-2-hydroxy-6-oxohepta-2,4-dienoate + H+ (EC 1.13.11.2; CATECHOL-2-3-DIOXYGENASE-RXN)
   enzyme: catechol 2,3-dioxygenase [Ralstonia pickettii], encoded by tbuE (Q59220)
   enzyme: 3-methylcatechol 2,3-dioxygenase [Pseudomonas putida], encoded by todE (Pput_2876)
   enzyme: catechol 2,3-dioxygenase, gene not recorded
   enzyme: 3-methylcatechol 2,3-dioxygenase, gene not recorded
   enzyme: Methylcatechol 2,3-dioxygenase [Burkholderia cepacia], encoded by tomB
4. (2Z,4E)-2-hydroxy-6-oxohepta-2,4-dienoate + H2O => (2Z)-2-hydroxypenta-2,4-dienoate + H+ + acetate (EC 3.7.1.25; 2-OH-6-OXOHEPTA-2-4-DIENOATE-HYDR-RXN)
   enzyme: 2-hydroxy-6-oxohepta-2,4-dienoate hydrolase, gene not recorded (protein 2-hydroxy-6-oxohepta-2,4-dienoate hydrolase subunit)
   enzyme: 2-hydroxy-6-oxohepta-2,4-dienoate hydrolase [Pseudomonas putida], encoded by todF (Pput_2882)
5. (2Z)-2-hydroxypenta-2,4-dienoate + H2O => (S)-4-hydroxy-2-oxopentanoate (EC 4.2.1.80; 2-OXOPENT-4-ENOATE-HYDRATASE-RXN)
   enzyme: 2-oxopent-4-enoate hydratase, gene not recorded
   enzyme: 2-oxopent-4-enoate hydratase [Pseudomonas putida], encoded by xylJ (P23107), cmtF, todG
   enzyme: 2-oxopent-4-enoate hydratase [Escherichia coli], encoded by mhpD (b0350); cofactors: Mn2+; inhibited by oxalate; located in cytosol
   enzyme: 2-oxopent-4-enoate hydratase [Comamonas testosteroni], encoded by cnbE (Q38M38)
   enzyme: 2-oxopent-4-enoate hydratase, gene not recorded; cofactors: Mg2+; inhibited by Hg2+
   enzyme: 2-oxopent-4-enoate hydratase [Bordetella sp. 10d], encoded by ahdF
6. (S)-4-hydroxy-2-oxopentanoate <=> acetaldehyde + pyruvate (EC 4.1.3.39; MHPELY-RXN)
   enzyme: 4-hydroxy-2-oxovalerate aldolase, gene not recorded
   enzyme: 4-hydroxy-2-oxovalerate aldolase [Pseudomonas putida], encoded by todH (Pput_2873), xylK (P51019), cmtG
   enzyme: 4-hydroxy-2-oxovalerate aldolase [Pseudomonas sp. CF600], encoded by dmpG (P51016); activated by Mn2+ (allosteric); inhibited by Zn2+ (allosteric), NADH
   enzyme: 4-hydroxy-2-oxovalerate aldolase [Escherichia coli], encoded by mhpE (b0352); located in cytosol
7. acetaldehyde + coenzyme A + NAD+ <=> acetyl-CoA + NADH + H+ (EC 1.2.1.10; ACETALD-DEHYDROG-RXN)
   enzyme: acylating aldehyde dehydrogenase [Pseudomonas putida], encoded by todI (Q51949)
   enzyme: acetaldehyde dehydrogenase [Clostridium acetobutylicum], encoded by adhE (CA_P0162)
   enzyme: acetaldehyde dehydrogenase [Escherichia coli], encoded by adhE (b1241); cofactors: Fe2+; activated by a thiol, 3-pyridinecarboxaldehyde adenine dinucleotide, NAD+; inhibited by AMP (competitive), guaiacol, ADP-D-ribose, benzaldehyde (competitive), AMP; located in cytosol
   enzyme: acetaldehyde dehydrogenase (acetylating) [Salmonella enterica], encoded by eutE (STM2463)
   enzyme: acetaldehyde dehydrogenase (acetylating) [Escherichia coli], encoded by mhpF (b0351); inhibited by acetaldehyde (competitive); located in cytosol
   enzyme: acetaldehyde dehydrogenase [Chlamydomonas reinhardtii], encoded by ADH1 (A8JI07); located in chloroplast
   enzyme: acetaldehyde dehydrogenase [Escherichia coli], encoded by eutE (b2455); located in cytosol
   enzyme: acetaldehyde dehydrogenase, gene not recorded
   enzyme: aldehyde dehydrogenase, gene not recorded
   enzyme: acetaldehyde dehydrogenase (acylating) [Pseudomonas sp. CF600], encoded by dmpF (Q52060)
   enzyme: acetaldehyde dehydrogenase (acetylating) [Bilophila wadsworthia], encoded by adhE (HMPREF0179_00640)
   enzyme: acetaldehyde dehydrogenase [Pseudomonas putida], encoded by cmtH

Genes (27): tomA4, tomA1, tomA3, tomA5, tomA2, tbuE, todE, tomB, todF, xylJ, mhpD, cnbE, cmtF, todG, ahdF, todH, dmpG, xylK, mhpE, cmtG, todI, adhE, eutE, mhpF, ADH1, dmpF, cmtH

Identifier: PWY-5180
Pathway class: Toluene Degradation
Sub-pathways: 2-hydroxypenta-2,4-dienoate degradation; toluene degradation to 2-hydroxypentadienoate I (via o-cresol)
Expected taxonomic range: Pseudomonadota
